A drug

Properties
Formula: C23H24N8O4S
Exact mass: 508.1641
Mol weight: 508.56

Efficacy
Antineoplastic, Histone deacetylase inhibitor

Targets
HDAC1
HDAC2
HDAC3
HDAC8
HDAC4
HDAC5
HDAC6
HDAC7
HDAC9
HDAC10
PIK3C3

Pathways of the targets
Inositol phosphate metabolism (hsa00562)
Phosphatidylinositol signaling system (hsa04070)
Cell cycle (hsa04110)

Name of this drug: Fimepinostat (USAN/INN)
KEGG drug D11319

Classification
Target-based classification of drugs > Enzymes > Transferases (EC2) > Phosphotransferase > PIK3C3
Target-based classification of drugs > Enzymes > Hydrolases (EC3) > Histone deacetylase > HDAC1
Target-based classification of drugs > Enzymes > Hydrolases (EC3) > Histone deacetylase > HDAC2
Target-based classification of drugs > Enzymes > Hydrolases (EC3) > Histone deacetylase > HDAC3
Target-based classification of drugs > Enzymes > Hydrolases (EC3) > Histone deacetylase > HDAC4
Target-based classification of drugs > Enzymes > Hydrolases (EC3) > Histone deacetylase > HDAC5
Target-based classification of drugs > Enzymes > Hydrolases (EC3) > Histone deacetylase > HDAC6
Target-based classification of drugs > Enzymes > Hydrolases (EC3) > Histone deacetylase > HDAC7
Target-based classification of drugs > Enzymes > Hydrolases (EC3) > Histone deacetylase > HDAC8
Target-based classification of drugs > Enzymes > Hydrolases (EC3) > Histone deacetylase > HDAC9
Target-based classification of drugs > Enzymes > Hydrolases (EC3) > Histone deacetylase > HDAC10

Cross-references
CAS: 1339928-25-4
PubChem: 384585297
